Transcription factor: ESRRG (estrogen related receptor gamma)
Species: Homo sapiens
Database: OmniPath curated transcription factor targets

Targets, with the resources that list them (1):
- NR0B1 (nuclear receptor subfamily 0 group B member 1): CollecTRI, DoRothEA, ExTRI, TRRUST; PMID 16314306
